Tetrahydrofolate interconversion in Listeria monocytogenes serovar 1/2a (strain ATCC BAA-679 / EGD-e)

Class: One-carbon metabolism

Member: Formate--tetrahydrofolate ligase, gene fhs (lmo1877), UniProt Q8Y624, EC 6.3.4.3
  (6S)-5,6,7,8-tetrahydrofolate + formate + ATP = (6R)-10-formyltetrahydrofolate + ADP + phosphate [RHEA:20221]
  Evidence for the pathway: by sequence model
Member: Bifunctional protein FolD, gene folD (lmo1360), UniProt Q8Y7C5, EC 1.5.1.5, 3.5.4.9
  (6R)-5,10-methylene-5,6,7,8-tetrahydrofolate + NADP(+) = (6R)-5,10-methenyltetrahydrofolate + NADPH [RHEA:22812]
  (6R)-5,10-methenyltetrahydrofolate + H2O = (6R)-10-formyltetrahydrofolate + H(+) [RHEA:23700]
  Function: Catalyzes the oxidation of 5,10-methylenetetrahydrofolate to 5,10-methenyltetrahydrofolate and then the hydrolysis of 5,10-methenyltetrahydrofolate to 10-formyltetrahydrofolate.
  Evidence for the pathway: by sequence model
Member: Serine hydroxymethyltransferase, gene glyA (lmo2539), UniProt Q8Y4B2, EC 2.1.2.1
  (6R)-5,10-methylene-5,6,7,8-tetrahydrofolate + glycine + H2O = (6S)-5,6,7,8-tetrahydrofolate + L-serine [RHEA:15481]
  Cofactors: pyridoxal 5'-phosphate
  Location: Cytoplasm
  Evidence for the pathway: by sequence model
